Effect of nutrients at the interface of host immunity
Nutrients Mediate Intestinal Bacteria–Mucosal Immune Crosstalk. Ning Ma, et al. Front Immunol. 2018;9:5. PMC5787545, Figure 3

The effect of nutrients at the interface of host immunity. (A) The absence of branched-chain amino acids (BCAA) impairs the innate immune function due to the shortage of lymphocytes and white blood cells. BCAA can also stimulate the secretion of SIgA to improve the mucosal surface defense and inhibit pathogen introgression into the lamina propria. (B) Trytophan (Trp) is absorbed by intestinal epithelial cells (IECs) directly activates the mTOR pathway by intracellular Trp receptors through a PI3K/AKT independent mechanism. The active mTOR connects metabolism and immunity, promoting cellular processes, and regulating AMPs expression. (C) Fructo-oligosaccharide and inulin are considered as prebiotics, affecting IECs to be hyporesponsive to activate nuclear factor kappa-light-chain-enhancer of activated B cells (NF-κB) and mitogen-activated protein kinase (MAPK) induced by pathogens. Inflammatory response to lipopolysaccharide (LPS) would also be attenuated in this process. (D) G. lucidum polysaccharides (GLP) can effectively ameliorate the sensitivity of insulin, reducing low-grade chronic inflammation and inhibiting the outflux of plasma triglyceride and non-esterified fatty acid by suppressing the expression of tumor necrosis factor-a (TNF-α), interleukin-6 (IL-6), and hormone-sensitive lipase. (E) After ginseng polysaccharides (GS-P) treatment, the secretion of tumor necrosis factor-α (TNF-α) and interleukin-12 (IL-12) are increased and the macrophage and NK cell are activated. They both suppress the tumor metastasis.
